MNXR201281: reaction in the MetaNetX namespace

Reaction: 4-amino-4-deoxychorismate = (2S)-2-amino-4-deoxychorismate
Mass and charge balanced.

The same reaction in each source database:
- Rhea 69532: (2S)-2-amino-4-deoxychorismate = 4-amino-4-deoxychorismate
